METTL1: pathway-derived functional interactions
Reactome functional interaction network. Organism: Homo sapiens.

- METTL1 is functionally linked, without direction, to [same complex] WDR4.